A glycan

[Properties]
* Composition: (Man)3 (acyl)2 (Ino-P)1

[Reactions]
* GDP-D-mannose + Tetraacylated phosphatidyl-myo-inositol dimannoside <=> GDP + this glycan (R11995, EC 2.4.1.-)

[Pathways]
* Lipoarabinomannan (LAM) biosynthesis (map00571)

This glycan is Tetraacylated phosphatidyl-myo-inositol trimannoside.
KEGG glycan G13110
Also called: Ac2PIM3; (Man)3 (acyl)2 (Ino-P)1

[References]
* Guerin ME et al. Molecular basis of phosphatidyl-myo-inositol mannoside biosynthesis and regulation in mycobacteria. J Biol Chem 285:33577-83 (2010) PMID:20801880
